S-sulfanyl-L-cysteinyl-[cysteine desulfurase] + L-cysteinyl-[protein] = L-cysteinyl-[cysteine desulfurase] + S-sulfanyl-L-cysteinyl-[protein]
Rhea reaction RHEA:83483

Participants:
- S-sulfanyl-L-cysteinyl-[cysteine desulfurase]: GENERIC:12157; reactive part S-sulfanyl-L-cysteine residue (CHEBI:61963)
- L-cysteinyl-[protein]: GENERIC:10131; reactive part L-cysteine residue (CHEBI:29950)
- L-cysteinyl-[cysteine desulfurase]: GENERIC:12158; reactive part L-cysteine residue (CHEBI:29950)
- S-sulfanyl-L-cysteinyl-[protein]: GENERIC:11726; reactive part S-sulfanyl-L-cysteine residue (CHEBI:61963)
Reaction SMILES (left to right): *N[C@@H](CSS)C(*)=O.*N[C@@H](CS)C(*)=O>>*N[C@@H](CSS)C(*)=O.*N[C@@H](CS)C(*)=O
Status: approved, chemically balanced.
Cross-references: MetaCyc RXN-18705

Literature: PMID:19151091
